hsa-miR-381
Organism: Homo sapiens
Identifier: MIMAT0000736

Regulation collected from pathway and interaction resources:
HNF4A (Hepatocyte nuclear factor 4-alpha) induces transcription of hsa-miR-381 [TransmiR; PMID 23775631]
TP53 (Cellular tumor antigen p53) induces transcription of hsa-miR-381 [TransmiR; PMID 26320179]